NUP210: innate immunity interactions
Curated in InnateDB. Organism: Homo sapiens.

ADRB2 interacts with NUP210 (physical association). coimmunoprecipitation, epithelial cell, embryonic kidney cell line, PMID 23798571; affinity chromatography technology, PMID 23798571
EED interacts with NUP210 (physical association). anti bait coimmunoprecipitation, epithelial cell, prostate gland, PMID 24457600; affinity chromatography technology, PMID 24457600